MNXR143804: RXN-11234.c

Reaction: ethanol + (12R)-hydroxy-(9Z)-octadecenoate = lesquerolate + H2O
Mass and charge balanced.

The same reaction in each source database:
- MetaCyc RXN-11234: ricinoleate + ethanol = lesquerolate + H2O
- ModelSEED rxn21507 (RXN-11234.c): Ethanol + Ricinoleic acid = H2O + lesquerolate
